berkeleyone A (cpd40247) in ModelSEED biochemistry

formula C26H38O6, charge 0; SMILES C=C1[C@@]2(C)C[C@H]3[C@]4(C)CC[C@@H](O)C(C)(C)[C@H]4CC[C@]3(C)[C@]1(C(=O)OC)C(=O)[C@@](C)(O)C2=O; InChIKey NNHHTFDBMMPBSL-JFPRQHOTSA-N

Synonyms: rel-methyl (3R,4aS,6aS,7R,9S,11R,12aS,12bS)-3,9-dihydroxy-4,4,6a,9,11,12b-hexamethyl-13-methylidene-8,10-dioxotetradecahydro-7,11-methanocycloocta[a]naphthalene-7(2H)-carboxylate

ChEBI 69024

Formed in:
- O2 + 3 H+ + Donor-H2 + protoaustinoid A <=> H2O + Sulfur-Acceptors + berkeleyone A (rxn55798)
Consumed in:
- O2 + 2-Oxoglutarate + berkeleyone A => H2O + CO2 + Succinate + preaustinoid A (rxn55799)